MNXR161400: Phospholipid: diacylglycerol acyltransferase (16:1(9Z)/16:1(9Z)/18:2(9Z,12Z))

Reaction: Phosphatidylethanolamine(18:1(9Z)/18:2(9Z,12Z)) (MNXM1093879) + 1,2-Diacyl-sn-glycerol (dihexadec-9-enoyl, n-C16:1) (MNXM3774) = Triacylglycerol (16:1(9Z)/16:1(9Z)/18:2(9Z,12Z)) (MNXM1094197) + 1-Oleoylglycerophosphoethanolamine (Delta 9) (MNXM9584)
Not balanced or not checked.

The same reaction in each source database:
- BiGG PLDAGAT_HDE_HDE_LNA_PE_14_c (Phospholipid: diacylglycerol acyltransferase (16:1(9Z)/16:1(9Z)/18:2(9Z,12Z))): 1-Acyl-sn-glycero-3-phosphoethanolamine (n-C18:1) + Triacylglycerol (16:1(9Z)/16:1(9Z)/18:2(9Z,12Z)) = 1,2-Diacyl-sn-glycerol (dihexadec-9-enoyl, n-C16:1) + Phosphatidylethanolamine(18:1(9Z)/18:2(9Z,12Z))
